The Hydrogel-conducting Polymer Asymmetric Heterogeneous Membrane (HPAHM) Family (TC 1.D.88)

Transporter Classification Database family. Class 1: Channels/Pores; subclass 1.D: Non-Ribosomally Synthesized Channels.

The Hydrogel-conducting Polymer Asymmetric Heterogeneous Membrane (HPAHM) Family Heterogeneous membranes composed of asymmetric structures or compositions have potential as sensors, molecular sieves, and energy devices due to their unique ion transport properties such as ionic current rectification and ion selectivity. Bao et al. 2017 studied a simple, versatile, low-cost approach to fabricate hydrogel/conducting polymer asymmetric heterogeneous membranes with electro-/pH-responsive 3D micro-nanoscale ion channels. Due to the asymmetric heterojunctions between positively charged nanoporous polypyrrole (PPy) and negatively charged microscale porous hydrogel poly (acrylamide-co-acrylic acid) (P(AAm-co-AA)), the membrane can rectify ion transmembrane transport in response to both electro- and pH-stimuli. The membranes are not dependent on elaborately fabricated 1D ion channel substrates and hence can be prepared in a low-cost and large-area fashon. The hybridization of hydrogel, conducting polymers offers a novel strategy for constructing low-cost, large-area and multifunctional membranes, expanding the tunable ionic rectification properties into macroscopic membranes with micro-/nanoscale pores (Bao et al. 2017).